Text mining of the figure suggests these Homo sapiens genes: GRB2, PDK1, PDK2, RAF1

Caption: MMP-9 expression is induced by proinflammatory stimuli (see ). MMP-9 stimulates MAPK p44/42 (or ERK1/2) signaling in Schwann cells via activation IGF-1, ErbB4, and PDGF tyrosine kinase receptor and Ras/Raf/MEK pathway (shown in black), but not PI3K/PDK/MEK pathway (shown in grey), as determined using the specified pharmacologic inhibitors (see ).
Paper: MMP-9 controls Schwann cell proliferation and phenotypic remodeling via IGF-1 and ErbB receptor-mediated activation of MEK/ERK pathway. Sharmila Chattopadhyay, et al. Glia. ;57(12):1316-1325. PMC2713381, F8
Pathway figure: MMP-9 controls Schwann cell proliferation and phenotypic remodeling via IGF-1 and ErbB receptor-mediated activation of MEK/ERK pathway
